Flutamide
Cyprinus carpio, Comparative Toxicogenomics Database, MeSH D005485

Flutamide results in decreased expression of mRNA:
- APOA1, APOA2, TFA (PMID 16835292)
